CTP biosynthesis via de novo pathway in Bordetella pertussis (strain Tohama I / ATCC BAA-589 / NCTC 13251)

Class: Pyrimidine metabolism

Sub-pathway: UDP from UMP (UMPK route)
Step 1 of 1: Uridylate kinase, gene pyrH (BP1421), UniProt Q7VYC8, EC 2.7.4.22
  UMP + ATP = UDP + ADP [RHEA:24400]
  Regulation: Inhibited by UTP.
  Location: Cytoplasm
  Function: Catalyzes the reversible phosphorylation of UMP to UDP.
  Evidence for the pathway: by sequence model

Sub-pathway: CTP from UDP
Step 2 of 2: CTP synthase, gene pyrG (BP2389), UniProt Q7VW76, EC 6.3.4.2
  UTP + L-glutamine + ATP + H2O = CTP + L-glutamate + ADP + phosphate + 2 H(+) [RHEA:26426]
  L-glutamine + H2O = L-glutamate + NH4(+) [RHEA:15889]
  UTP + NH4(+) + ATP = CTP + ADP + phosphate + 2 H(+) [RHEA:16597]
  Regulation: Allosterically activated by GTP, when glutamine is the substrate; GTP has no effect on the reaction when ammonia is the substrate. The allosteric effector GTP functions by stabilizing the protein conformation that binds the tetrahedral intermediate(s) formed during glutamine hydrolysis. Inhibited by the product CTP, via allosteric rather than competitive inhibition.
  Function: Catalyzes the ATP-dependent amination of UTP to CTP with either L-glutamine or ammonia as the source of nitrogen. Regulates intracellular CTP levels through interactions with the four ribonucleotide triphosphates.
  Evidence for the pathway: by sequence model
